Reaction: Reduced flavin (MNXM728242) + O2 (MNXM735438) + 19-hydroxyandrost-4-ene-3,17-dione (MNXM90384) = Flavin (MNXM729101) + 19-oxo-androst-4-ene-3,17-dione (MNXM733932) + 2 H2O (WATER)
Not balanced or not checked.
Compounds:
- Reduced flavin (MNXM728242; seedM:cpd21035), C12H11N4O2*, charge 0, SMILES [*]N1C2=CC(C)=C(C)C=C2NC2C(=O)NC(=O)N=C21
- O2 (MNXM735438; chebi:15379), O2, charge 0, SMILES O=O
- 19-hydroxyandrost-4-ene-3,17-dione (MNXM90384; chebi:27576), C19H26O3, charge 0, SMILES C[C@]12CC[C@H]3[C@@H](CCC4=CC(=O)CC[C@@]43CO)[C@@H]1CCC2=O
- Flavin (MNXM729101; seedM:cpd11630), C12H9N4O2*, charge 0, SMILES [*]N1C2=CC(C)=C(C)C=C2N=C2C(=O)NC(=O)N=C21
- 19-oxo-androst-4-ene-3,17-dione (MNXM733932; chebi:799), C19H24O3, charge 0, SMILES C[C@]12CC[C@H]3[C@@H](CCC4=CC(=O)CC[C@@]43C=O)[C@@H]1CCC2=O
- H2O (WATER; mnx:WATER), H2O, charge 0, SMILES [H]O[H]

The same reaction in each source database:
- ModelSEED: O2 + 19-Hydroxyandrostenedione + Reduced flavin = 2 H2O + H+ + 19-Oxoandrostendione + Flavin

Names: 19-hydroxyandrostendione 19-dehydrogenase

Source identifiers: ModelSEED rxn46520
MetaNetX MNXR186918
